Organism: Homo sapiens

Regulation collected from pathway and interaction resources:
1. Signalling regulators without a cited paper, each activates [this gene product]: AURKB, CDK6, CDK7, NEK4 [Wang]
2. FOXP3 (Forkhead box protein P3) regulates transcription of [this gene product] [HTRIdb; PMID 20554955]
3. hsa-miR-1-3p targets the mRNA of [this gene product] [miRecords; PMID 15685193]
4. hsa-miR-373-3p targets the mRNA of [this gene product] [miRecords; PMID 15685193]
5. Binding partners, no direction known: CNOT1 [HINT, IntAct; PMID 17452450, 22977175, 26496610]; CNOT10 [HINT, IntAct; PMID 17452450, 33961781]; CNOT3 [HINT, IntAct; PMID 17452450, 33961781]; CNOT7 [HINT, HPRD, IntAct; PMID 10637334, 11747467, 33961781, 34038562]; CNOT8 [HINT, HPRD; PMID 10637334, 11747467, 17452450]

Intercellular roles and location: intracellular

Target: CNOT6
Identifier: Q9ULM6
Protein name: CCR4-NOT transcription complex subunit 6